MNXR167978: reaction in the MetaNetX namespace

Reaction: (4R)-hydroxysphinganine + dodecanoate = N-dodecanoyl-(4R)-hydroxysphinganine + H2O
Mass and charge balanced.
Compounds:
- (4R)-hydroxysphinganine (MNXM1104918; chebi:64124), C18H40NO3, charge 1, SMILES CCCCCCCCCCCCCC[C@@H](O)[C@@H](O)[C@@H]([NH3+])CO
- dodecanoate (MNXM402; chebi:18262), C12H23O2, charge -1, SMILES CCCCCCCCCCCC(=O)[O-]
- N-dodecanoyl-(4R)-hydroxysphinganine (MNXM147180; chebi:78001), C30H61NO4, charge 0, SMILES CCCCCCCCCCCCCC[C@@H](O)[C@@H](O)[C@H](CO)NC(=O)CCCCCCCCCCC
- H2O (WATER; mnx:WATER), H2O, charge 0, SMILES [H]O[H]

The same reaction in each source database:
- Rhea 41303: N-dodecanoyl-(4R)-hydroxysphinganine + H2O = (4R)-hydroxysphinganine + dodecanoate
